Crb1 PMID:16885194
Organism: Mus musculus
Type: Gene Ontology causal activity model

Steps, upstream to downstream:
1. activity of Crb1 [mutant phenotype: PMID 16885194]
   is causally upstream of, negative effect (-) step 2 (intracellular protein localization) [mutant phenotype: PMID 16885194] (retina explants)

2. intracellular protein localization

3. activity of Crb1 [mutant phenotype: PMID 16885194]
   is causally upstream of or within step 4 (post-embryonic retina morphogenesis in camera-type eye) [mutant phenotype: PMID 16885194] (after 6 days in vitro (DIV))

4. post-embryonic retina morphogenesis in camera-type eye
   part of: retina morphogenesis in camera-type eye [PMID 16885194]

5. activity of Pals1 [mutant phenotype: PMID 16885194]
   is causally upstream of or within gene expression [mutant phenotype: PMID 16885194]

6. activity of Pals1 [mutant phenotype: PMID 16885194]
   is causally upstream of or within step 7 (intracellular protein localization) [mutant phenotype: PMID 16885194]

7. intracellular protein localization
Other statements:
- Crb1 (part of subapical complex) [direct assay: PMID 16885194]
- Crb2 (part of subapical complex) [direct assay: PMID 16885194]
- Crb3 (part of subapical complex) [direct assay: PMID 16885194]
- Mpdz (part of subapical complex) [direct assay: PMID 16885194]
- Patj (part of subapical complex) [direct assay: PMID 16885194]

Gene products: Crb1, Crb2, Crb3, Mpdz, Pals1, Patj